Candidate Homo sapiens genes, from OCR of the figure and alias matching: DROSHA, DGCR8, DICER1, AGO1, AGO4, AGO2, AGO3

Caption: Biogenesis and functions of non-coding RNAs mediating RNAi are shown. a | Left panel: microRNAs (miRNAs) are transcribed as primary miRNA (pri-miRNA; canonical pathway) or from introns (mirtrons; non-canonical pathway). After pri-miRNA and mirtron processing by the DROSHA–DiGeorge syndrome critical region 8 (DGCR8) complex or lariat debranching or folding enzymes, respectively, and nuclear export, precursor miRNAs (pre-miRNAs) are processed by DICER1 and undergo ribonucleoprotein (RNP) assembly with Argonaute proteins 1–4 (AGO1–4). Right panel: endogenous small interfering RNAs (endo-siRNAs) are generated from cis- or trans-acting sense–antisense pairs, inverted repeats and transposons. endo-siRNAs undergo nuclear processing and export, cytoplasmic processing by DICER2, and RNP assembly with AGO2. miRNAs promote deadenylation and translational repression and endo-siRNAs promote endonucleotytic cleavage, respectively. b | PIWI-interacting RNAs (piRNAs) are generated from transposons and piRNA clusters. piRNA precursors undergo nuclear processing and export, primary or cyclic secondary processing (by the PIWI proteins MILI and MIWI2) and piRNP complex assembly. piRNAs mediate transposon modulation and post-transcription regulation. c | Roles of small nucleolar RNAs (snoRNAs) are shown. snoRNAs are transcribed from introns, processed into C/D and H/ACA snoRNAs, undergo small nucleolar ribonucleoprotein (snoRNP) assembly in Cajal bodies and promote methylation and pseudouridylation of pre-ribosomal RNA (pre-rRNA) in the nucleolus. Small Cajal body-specific RNAs (scaRNAs) promote similar splicesosomal RNA modifications and other snoRNAs display additional functions.
Paper: Emerging roles of non-coding RNAs in brain evolution, development, plasticity and disease. Irfan A. Qureshi, et al. Nat Rev Neurosci. ;13(8):528-541. PMC3478095, Figure 2
Pathway figure: Emerging roles of non-coding RNAs in brain evolution, development, plasticity and disease
